ACOX1: pathway-derived functional interactions
Reactome functional interaction network. Organism: Homo sapiens.

ACOX1 is acted on by [catalysis] TYSND1.
ACOX1 is acted on by [expression control] HNF4A, PPARG, USF1.
ACOX1 is functionally linked, without direction, to [same complex, shared input] PEX10, PEX12, PEX13, PEX14, PEX2, PEX5.